Kinetic measurements of one enzymatic reaction
Arabidopsis thaliana: guanylate kinase (EC 2.7.4.8), GK-1 (P93757). Source: Cloning of the guanylate kinase homologues AGK-1 and AGK-2 from Arabidopsis thaliana and characterization of AGK-1 (PMID 10632732).
  forward direction; recombinant; pH 7.6, 25 °C; concentration(GMP) 1e-06 to 0.005 M, concentration(ATP) 1e-06 to 0.005 M, Km(GMP) 6.4e-06 M, Km(ATP) 5.06e-05 M, specific enz. activity 6.25e-05 mol s^-1 g^-1, kcat 3.9 s^-1
Homo sapiens: guanylate kinase (EC 2.7.4.8), GUK1 (Q16774). Source: Solution structure and functional investigation of human guanylate kinase reveals allosteric networking and a crucial role for the enzyme in cancer (PMID 31201273).
  forward direction; concentration(GMP) 1e-05 to 0.0002 M, kcat 58.5 ± 0.3 s^-1, concentration(ATP) 0.002 M, concentration(Enzyme) 1e-08 M, kcat/Km(GMP) 2.8e+06 ± 1e+05 M^-1 s^-1, Km(GMP) 2.07e-05 ± 3e-07 M
  forward direction; Km(GMP) 3.15e-05 ± 7e-07 M, concentration(GMP) 1e-05 to 0.0002 M, concentration(Enzyme) 1e-08 M, kcat/Km(GMP) 2.5e+06 ± 1e+05 M^-1 s^-1, concentration(ATP) 0.002 M, kcat 77.7 ± 1.1 s^-1
  forward direction; Km(GMP) 7.83e-05 ± 2.1e-06 M, kcat 184.4 ± 2.8 s^-1, kcat/Km(GMP) 2.4e+06 ± 1e+05 M^-1 s^-1, concentration(Enzyme) 1e-08 M, concentration(GMP) 1e-05 to 0.0002 M, concentration(ATP) 0.002 M
  forward direction; kcat 132.2 ± 2.2 s^-1, concentration(GMP) 1e-05 to 0.0002 M, concentration(ATP) 0.002 M, kcat/Km(GMP) 2.4e+06 ± 1e+05 M^-1 s^-1, concentration(Enzyme) 1e-08 M, Km(GMP) 5.47e-05 ± 1.9e-06 M
  forward direction; concentration(Enzyme) 1e-08 M, Km(GMP) 2.96e-05 ± 1.6e-06 M, concentration(ATP) 0.002 M, kcat/Km(GMP) 3.4e+06 ± 2e+05 M^-1 s^-1, kcat 100.6 ± 2.4 s^-1, concentration(GMP) 1e-05 to 0.0002 M
  forward direction; concentration(ATP) 0.002 M, concentration(GMP) 1e-05 to 0.0002 M, Km(GMP) 5.43e-05 ± 4.1e-06 M, kcat 127 ± 5.9 s^-1, kcat/Km(GMP) 2.3e+06 ± 2e+05 M^-1 s^-1, concentration(Enzyme) 1e-08 M
  forward direction; concentration(ATP) 0.002 M, kcat 101.4 ± 5.7 s^-1, Km(GMP) 4.86e-05 ± 3.8e-06 M, concentration(Enzyme) 1e-08 M, kcat/Km(GMP) 2.1e+06 ± 2e+05 M^-1 s^-1, concentration(GMP) 1e-05 to 0.0002 M
  forward direction; kcat 96.5 ± 0.7 s^-1, concentration(Enzyme) 1e-08 M, concentration(ATP) 0.002 M, Km(GMP) 3.68e-05 ± 7e-07 M, concentration(GMP) 1e-05 to 0.0002 M, kcat/Km(GMP) 2.6e+06 ± 1e+05 M^-1 s^-1
Homo sapiens: guanylate kinase (EC 2.7.4.8), GUK1 (Q16774). Source: Identification and isolation on a large scale of guanylate kinase from human erythrocytes. Effects of monophosphate nucleotides of purine analogs (PMID 5163075).
  forward direction; tissue erythrocyte; pH 7.5; concentration(ATP) 0.008 M, Km(GMP) 7.7e-05 M
  forward direction; tissue erythrocyte; inhibited by Thioinosine 5-phosphate; pH 7.5; concentration(Thioinosine 5-phosphate) 0 to 0.0006 M, Ki(Thioinosine 5-phosphate) 7.5e-05 M, concentration(GMP) 1e-05 to 2.5e-05 M, concentration(ATP) 0.004 M
  forward direction; tissue erythrocyte; pH 7.5; concentration(GMP) 0 to 0.00012 M, Km(ATP) 0.00019 M, Km(GMP) 1.8e-05 M, concentration(ATP) 0 to 0.0004 M
Rattus norvegicus: guanylate kinase (EC 2.7.4.8), Guk1 (Q71RR7). Source: Guanosine-5`-phosphate synthetase and guanosine-5`-phosphate kinase in rat hepatomas and kidney tumors (PMID 6260205).
  forward direction; tissue liver; rate law Michaelis-Menten; pH 7.4, 37 °C; concentration(GMP) 0.00012 M, concentration(ATP) 0 to 0.0043 M, Km(ATP) 0.0002 ± 3e-05 M, Vmax 1.75e-06 ± 1.083e-07 mol s^-1 g^-1
  forward direction; tissue liver; rate law Michaelis-Menten; pH 7.4, 37 °C; concentration(GMP) 0 to 0.00012 M, concentration(ATP) 0.0043 M, Vmax 1.75e-06 ± 1.083e-07 mol s^-1 g^-1, Km(GMP) 1.12e-05 ± 1.8e-06 M

Reaction: ATP + GMP <-> ADP + GDP (SABIO-RK)